Dicarboxylic amino acid permease (DIP5, YPL265W, UniProt P53388)

Organism: Saccharomyces cerevisiae S288C
Location: Membrane; Multi-pass membrane protein
General function: Involved in transport
Specific function: Can transport glutamate, aspartate, glutamine, asparagine, serine, alanine and glycine

Metabolites
L-Glutamine; Glycine; L-Serine; L-Alanine; L-Asparagine; L-Glutamic acid; hydron; L-Aspartic acid

Gene Ontology
Component: cell part; membrane; membrane part; intrinsic to membrane; integral to membrane
Function: amino acid transmembrane transporter activity; transporter activity; transmembrane transporter activity; active transmembrane transporter activity; amine transmembrane transporter activity
Process: amine transport; amino acid transport; transmembrane transport; establishment of localization; transport

References
PMID 9169875, PMID 10654085, PMID 11875433, PMID 14562106, PMID 15665377, PMID 16847258, PMID 18407956